aroclor 1248
Rattus norvegicus, Comparative Toxicogenomics Database, MeSH C028617

Aroclor 1248 results in increased expression of protein:
- Bax (PMID 15454307)
- Prkca (PMID 16263226)

Aroclor 1248 results in decreased expression of protein:
- Bcl2 (PMID 15454307)
- Casp3 (PMID 16263226)

Aroclor 1248 results in increased activity of protein:
- Pld1 (PMID 17427178)
- Prkca (PMID 16263226)

Aroclor 1248 results in increased transport of protein:
- Prkca (PMID 16263226)

Interactions in context:
- aroclor 1248 inhibits the reaction [Dihydrotestosterone binds to and results in increased activity of AR protein] (PMID 11906248)
- aroclor 1248 results in decreased expression of and results in increased activity of CASP3 protein (PMID 15454307)
- [Chlorodiphenyl (54% Chlorine) co-treated with aroclor 1242 co-treated with aroclor 1248] results in increased expression of CCL22 mRNA (PMID 29879404)
- [[Chlorodiphenyl (54% Chlorine) co-treated with aroclor 1242 co-treated with aroclor 1248] results in increased susceptibility to lipopolysaccharide, Escherichia coli O111 B4] which results in increased expression of ESR2 mRNA (PMID 29879404)
- [aroclor 1242 co-treated with aroclor 1248 co-treated with Chlorodiphenyl (54% Chlorine) co-treated with aroclor 1260] results in decreased expression of GAD1 protein (PMID 17324953)
- [aroclor 1242 co-treated with aroclor 1248 co-treated with Chlorodiphenyl (54% Chlorine) co-treated with aroclor 1260] results in decreased expression of GAD2 protein (PMID 17324953)
- [Chlorodiphenyl (54% Chlorine) co-treated with aroclor 1242 co-treated with aroclor 1248] results in increased expression of IKBKB mRNA (PMID 29879404)
- [[Chlorodiphenyl (54% Chlorine) co-treated with aroclor 1242 co-treated with aroclor 1248] results in increased susceptibility to lipopolysaccharide, Escherichia coli O111 B4] which results in increased secretion of IL1B protein (PMID 29879404)
- [[Chlorodiphenyl (54% Chlorine) co-treated with aroclor 1242 co-treated with aroclor 1248] results in increased susceptibility to lipopolysaccharide, Escherichia coli O111 B4] which results in increased secretion of IL6 protein (PMID 29879404)
- [Chlorodiphenyl (54% Chlorine) co-treated with aroclor 1242 co-treated with aroclor 1248] results in decreased expression of POMC mRNA (PMID 29879404)
- [aroclor 1242 co-treated with aroclor 1248 co-treated with Chlorodiphenyl (54% Chlorine) co-treated with aroclor 1260] results in decreased expression of SLC6A3 protein (PMID 17324953)
- [Chlorodiphenyl (54% Chlorine) co-treated with aroclor 1242 co-treated with aroclor 1248] results in decreased expression of SLC6A3 mRNA (PMID 29879404)
- [Chlorodiphenyl (54% Chlorine) co-treated with aroclor 1242 co-treated with aroclor 1248] results in decreased expression of SLC6A4 mRNA (PMID 29879404)
- [aroclor 1242 co-treated with aroclor 1248 co-treated with Chlorodiphenyl (54% Chlorine) co-treated with aroclor 1260] results in decreased expression of TH protein (PMID 17324953)
- [Chlorodiphenyl (54% Chlorine) co-treated with aroclor 1242 co-treated with aroclor 1248] results in decreased expression of TH mRNA (PMID 29879404)
- [Chlorodiphenyl (54% Chlorine) co-treated with aroclor 1242 co-treated with aroclor 1248] results in increased expression of TNF mRNA (PMID 29879404)

Effects on cell and tissue processes:
- aroclor 1248 affects androgen metabolic process, in Serum (PMID 10819796)
- [aroclor 1248 affects androgen metabolic process] which results in decreased abundance of Androgens, in Serum (PMID 10819796)
- aroclor 1248 inhibits the reaction [[CGA protein affects androgen metabolic process] which results in increased abundance of Androgens], in Testis, Cells, Cultured (PMID 10819796)
- aroclor 1248 results in increased apoptotic DNA fragmentation, in Cerebral Cortex, Neurons, Cells, Cultured (PMID 15454307)
- aroclor 1248 results in decreased cellular metabolic process, in Cerebral Cortex, Neurons, Cells, Cultured (PMID 15454307)
- aroclor 1248 results in increased locomotion involved in locomotory behavior (PMID 26398098)
